Metabolic disorders of biological oxidation enzymes

Organism: Homo sapiens
Source: Reactome R-HSA-5579029

The ability to process xenobiotica and many endogenous compounds is called biotransformation and is catalysed by enzymes mainly in the liver of higher organisms but also a number of other organs such as kidneys, gut and lungs. Metabolism occurs in two stages; phase 1 functionalisation and phase 2 conjugation. Defects in enzymes in these two phases can lead to disease (Nebert et al. 2013, Pikuleva & Waterman 2013, Zanger & Schwab 2013, Mudd 2013, Messenger et al. 2013, Aoyama & Nakaki 2013, Shih 2004, Millington 2013, Azimi et al. 2014, Sticova & Jirsa 2013).
References, PMID: 14697877, 24151358, 23252752, 23297354, 24307925, 24145751, 23632021, 21308989, 24734162, 23333322

Parent pathway: Diseases of metabolism
Contains the pathways:
- Defective MAT1A causes MATD
- Defective CYP21A2 causes AH3
- Defective UGT1A4 causes hyperbilirubinemia
- Defective CYP27B1 causes VDDR1A
- Defective CYP27A1 causes CTX
- Defective CYP7B1 causes SPG5A and CBAS3
- Defective CYP26B1 causes RHFCA
- Defective CYP26C1 causes FFDD4
- Defective MAOA causes BRUNS
- Defective ACY1 causes encephalopathy
- Defective UGT1A1 causes hyperbilirubinemia
- Defective CYP11B1 causes AH4
- Defective GGT1 causes GLUTH
- Defective CYP11A1 causes AICSR
- Defective GSS causes GSS deficiency
- Defective CYP17A1 causes AH5
- Defective CYP19A1 causes AEXS
- Defective SLC35D1 causes SCHBCKD
- Defective TBXAS1 causes GHDD
- Defective AHCY causes HMAHCHD
- Defective CYP11B2 causes CMO-1 deficiency
- Defective TPMT causes TPMT deficiency
- Defective GCLC causes HAGGSD
- Defective GGT1 in aflatoxin detoxification causes GLUTH
- Defective CYP24A1 causes HCAI
- Defective CYP2U1 causes SPG56
- Defective FMO3 causes TMAU
- Defective OPLAH causes OPLAHD
- Defective CYP4F22 causes ARCI5
- Defective CYP27B1 causes VDDR1B
- Defective CYP1B1 causes Glaucoma

Members (sub-pathways included) (34): ACY1, AHCY, CYP11A1, CYP11B1, CYP11B2, CYP17A1, CYP19A1, CYP1B1, CYP21A2, CYP24A1, CYP26B1, CYP26C1, CYP27A1, CYP27B1, CYP2R1, CYP2U1, CYP4F22, CYP7B1, FDX1, FDX2, FDXR, FMO3, GCLC, GCLM, GGT1, GSS, MAOA, MAT1A, OPLAH, SLC35D1, TBXAS1, TPMT, UGT1A1, UGT1A4